4-nitrophenol
Rattus norvegicus, Comparative Toxicogenomics Database, MeSH C024836

4-nitrophenol results in increased expression of mRNA:
- Ahr, Gsta1 (PMID 27172127)
- Ar, Esr1 (PMID 24070737)

4-nitrophenol results in increased expression of protein:
- Ahr, Cyp1a1 (PMID 27172127)
- Ar, Esr1 (PMID 24070737)

4-nitrophenol results in decreased expression of mRNA:
- Cyp19a1, Esr2 (PMID 24070737)

4-nitrophenol affects the expression of mRNA:
- Cyp1a1 (PMID 27172127)

4-nitrophenol affects the expression of protein:
- Esr1 (PMID 27172127)

Interactions in context:
- [4-nitrophenol co-treated with 4-aminophenol co-treated with 4-nitroaniline] results in increased expression of ALB protein (PMID 20429802)
- CYP1A2 protein results in increased hydroxylation of 4-nitrophenol (PMID 11911841)
- 2-(allylthio)pyrazine inhibits the reaction [CYP2E1 protein results in increased hydroxylation of 4-nitrophenol] (PMID 9065729)
- 4-nitrophenol inhibits the reaction [CYP2E1 protein results in increased metabolism of methylformamide] (PMID 1538706)
- Acetone promotes the reaction [CYP2E1 protein results in increased hydroxylation of 4-nitrophenol] (PMID 8267643)
- allyl sulfide inhibits the reaction [CYP2E1 protein results in increased metabolism of 4-nitrophenol] (PMID 7601153, 8117321)
- Chlormethiazole inhibits the reaction [CYP2E1 protein results in increased metabolism of 4-nitrophenol] (PMID 7601153)
- CYP2E1 protein results in increased hydroxylation of 4-nitrophenol (PMID 11408273, 11911841, 8267643)
- CYP2E1 protein results in increased metabolism of 4-nitrophenol (PMID 15763544, 26463279, 31870919)
- [CYP2E1 protein results in increased metabolism of 4-nitrophenol] which results in increased chemical synthesis of 4-nitrocatechol (PMID 31870919)
- daidzein inhibits the reaction [[CYP2E1 protein results in increased metabolism of 4-nitrophenol] which results in increased chemical synthesis of 4-nitrocatechol] (PMID 31870919)
- Ditiocarb inhibits the reaction [CYP2E1 protein results in increased hydroxylation of 4-nitrophenol] (PMID 9618253)
- Ethanol promotes the reaction [CYP2E1 protein results in increased metabolism of 4-nitrophenol] (PMID 7601153)
- isobavachalcone inhibits the reaction [[CYP2E1 protein results in increased metabolism of 4-nitrophenol] which results in increased chemical synthesis of 4-nitrocatechol] (PMID 31870919)
- neobavaisoflavone inhibits the reaction [[CYP2E1 protein results in increased metabolism of 4-nitrophenol] which results in increased chemical synthesis of 4-nitrocatechol] (PMID 31870919)
- phenethyl isothiocyanate inhibits the reaction [CYP2E1 protein results in increased metabolism of 4-nitrophenol] (PMID 7601153)
- psoralidin inhibits the reaction [[CYP2E1 protein results in increased metabolism of 4-nitrophenol] which results in increased chemical synthesis of 4-nitrocatechol] (PMID 31870919)
- pyridine promotes the reaction [CYP2E1 protein results in increased hydroxylation of 4-nitrophenol] (PMID 9618253)
- S-Adenosylmethionine inhibits the reaction [CYP2E1 protein results in increased metabolism of 4-nitrophenol] (PMID 15763544)
- CYP3A23-3A1 protein results in increased hydroxylation of 4-nitrophenol (PMID 11911841)
- SULT1A1 protein results in increased sulfation of 4-nitrophenol (PMID 11181495)
- SULT1C2 protein results in increased sulfation of 4-nitrophenol (PMID 10872834)
- SULT1C2A protein results in increased sulfation of 4-nitrophenol (PMID 10872834)
- UGT1A6 gene polymorphism affects the metabolism of 4-nitrophenol (PMID 9429234)
- UGT1A6 protein results in increased glucuronidation of 4-nitrophenol (PMID 15921999)
- UGT1A6 protein results in increased metabolism of 4-nitrophenol (PMID 9429234)
- UGT1A7 protein results in increased glucuronidation of 4-nitrophenol (PMID 15502008)
- UGT1A8 protein results in increased glucuronidation of 4-nitrophenol (PMID 15502008)
- UGT2B15 protein results in increased metabolism of 4-nitrophenol (PMID 7574722)

Effects on cell and tissue processes:
- 4-nitrophenol affects androgen metabolic process, in Serum (PMID 24070737)
- 4-nitrophenol inhibits the reaction [[[Dexamethasone results in increased hepatocyte differentiation] promotes the reaction [Dexamethasone results in increased susceptibility to 1'-hydroxyestragole]] which results in increased cellular response to DNA damage stimulus], in Hepatocytes, Cell Line (PMID 26739637)
- 4-nitrophenol affects estrogen metabolic process, in Testis (PMID 24070737)
